Regulator: MAP2K1 (mitogen-activated protein kinase kinase 1)
Species: Homo sapiens
Database: CollecTRI2
Regulator class: candidate transcription cofactor
Content: signed links from curated resources and from text mining of abstracts (ExTRI2); counts in brackets are statements of an increase or a decrease

Activated targets (278):
- SLC2A1: ExTRI2; PMID 10085148
- NTF4 (neurotrophin 4): ExTRI2 (2 up, 0 down); PMID 16081678
- IGF1R: ExTRI2 (2 up, 0 down); PMID 9920898, 15753383
- RPS6KA2: ExTRI2 (3 up, 0 down); PMID 15802625, 8939914, 11237744
- RPS6KA1 (ribosomal protein S6 kinase A1): ExTRI2 (3 up, 0 down); PMID 8939914, 19718656, 23524336
- PTPN11: ExTRI2 (2 up, 0 down); PMID 24550486, 29312576
- TNFAIP3 (TNF alpha induced protein 3): ExTRI2 (3 up, 0 down); PMID 33594320
- F3: ExTRI2 (3 up, 0 down); PMID 12603864, 9092580
- SCARB1: ExTRI2; PMID 21525007
- MYCN: ExTRI2; PMID 10646854
- OCLN: ExTRI2; PMID 21474650, 12839332
- TIMP1: ExTRI2 (2 up, 0 down); PMID 16547158, 10866818
- CCNB1: ExTRI2 (2 up, 1 down); PMID 20694663, 15671063, 10683762
- MMP13: ExTRI2; PMID 10601295
- TIMP3: ExTRI2; PMID 23468994
- CD14: ExTRI2; PMID 12479852
- MAPK3: ExTRI2 (19 up, 0 down); PMID 18533112, 8631303, 9180263, 9191056, 9155017, 11823456, 34247190, 11158240 and 11 more
- PTTG1: ExTRI2; PMID 10906323
- HSPA5: ExTRI2; PMID 11719466
- CDK2: ExTRI2; PMID 15547725
- MYC: ExTRI2 (4 up, 1 down); PMID 11314009, 14654778, 11483613, 25500543, 29915160
- MCM3: ExTRI2; PMID 34437731
- ID1: ExTRI2; PMID 37822160
- EEF2: ExTRI2; PMID 10228560
- XRCC1: ExTRI2 (2 up, 0 down); PMID 25662161, 26046675
- MMP14: ExTRI2; PMID 14871836, 16234249
- KLK3: ExTRI2; PMID 12858361
- GRK2: ExTRI2; PMID 11997045
- MIR221: ExTRI2 (2 up, 0 down); PMID 33327491
- CYP11A1: ExTRI2 (2 up, 0 down); PMID 8885243
- TWIST1: ExTRI2; PMID 11323435
- NOS2: ExTRI2 (10 up, 0 down); PMID 11131279, 17935739, 20157607, 19457095, 14581482, 11357518, 21354320, 15899045 and 1 more
- SMAD2: ExTRI2; PMID 11448947
- UHRF1: ExTRI2 (2 up, 0 down); PMID 30696879
- PTPA: ExTRI2; PMID 12076969
- PHB1 (prohibitin 1): ExTRI2; PMID 27044659
- SMURF1: ExTRI2 (3 up, 0 down); PMID 23042144, 24241683
- ABCA1: ExTRI2 (2 up, 0 down); PMID 23634230, 17223797
- SPRR1B: ExTRI2 (3 up, 0 down); PMID 10918063
- AREG: ExTRI2 (2 up, 0 down); PMID 16543407, 9564849
- PLVAP: ExTRI2, GOA (4 up, 0 down); PMID 15155804, 30394679
- COL15A1 (collagen type XV alpha 1 chain): ExTRI2; PMID 37422456
- FOSL2: ExTRI2; PMID 9858557
- EGR1 (early growth response 1): ExTRI2 (12 up, 1 down); PMID 21777515, 20981109, 12457461, 11530939, 18772333, 15863471, 11511524, 19261809 and 3 more
- CLDN2: ExTRI2; PMID 21771795
- MAOB: ExTRI2; PMID 11956220
- JUND: ExTRI2 (3 up, 0 down); PMID 12082101, 17531086
- ERRFI1 (ERBB receptor feedback inhibitor 1): ExTRI2; PMID 15358516
- GFAP: ExTRI2 (3 up, 0 down); PMID 15755557, 16600175, 17643960
- F2R: ExTRI2; PMID 10224146
- BCL2: ExTRI2 (8 up, 0 down); PMID 21824174, 28606806, 29949147, 22022968, 11673351, 29271539, 10865974, 33155658
- UTRN: ExTRI2; PMID 30964448
- ATF3: ExTRI2; PMID 16079301
- SLC5A5: ExTRI2; PMID 12853977
- CDK9: ExTRI2; PMID 18086894
- MYOD1: ExTRI2 (3 up, 1 down); PMID 11545732, 21454680, 9553102
- ETS2: ExTRI2; PMID 15572696
- FOS: ExTRI2, GOA (23 up, 0 down); PMID 24375836, 23225884, 21268080, 17531086, 17590163, 16137228, 18473919, 20452384 and 16 more
- PIR: ExTRI2; PMID 10228560
- TFF2: ExTRI2 (2 up, 0 down); PMID 11683901, 17332476
- HSPA4: ExTRI2; PMID 11322385
- NTS: ExTRI2; PMID 21508335
- TJP1: ExTRI2; PMID 21474650, 12839332
- KRT19: ExTRI2; PMID 15793288
- HLA-C: ExTRI2; PMID 17678625
- CXCR2: ExTRI2; PMID 29705238
- TGFA: ExTRI2; PMID 10601018
- TRIB2: ExTRI2; PMID 36626273
- FAS: ExTRI2 (2 up, 0 down); PMID 19720122, 20580678
- LDLR: ExTRI2 (3 up, 0 down); PMID 10627507, 10508211
- FOSL1: ExTRI2 (6 up, 0 down); PMID 20353950, 15615716, 9858557, 14737115
- TNF: ExTRI2 (7 up, 1 down); PMID 11527379, 11994488, 12736906, 10417144, 22022968, 12208609, 18187448, 23373752 and 1 more
- SNAI2 (snail family transcriptional repressor 2): ExTRI2 (3 up, 0 down); PMID 23911747, 22479527, 19462441
- SOD2: ExTRI2 (2 up, 0 down); PMID 26981780, 14581482
- MSTN: ExTRI2; PMID 21282204
- TXN: ExTRI2; PMID 26981780
- TLR4: ExTRI2; PMID 26208884
- RPS6KA3: ExTRI2 (3 up, 0 down); PMID 8939914
- TP53: ExTRI2 (4 up, 2 down); PMID 18272192, 12065679, 11971980, 26034353, 11314025, 11245472
- ID2: ExTRI2; PMID 19733237
- GDNF: ExTRI2 (2 up, 0 down); PMID 34407418, 16831515
- NOX4: ExTRI2; PMID 20360249
- LGALS3: ExTRI2 (3 up, 0 down); PMID 12788225
- BGLAP: ExTRI2 (3 up, 0 down); PMID 10660618, 12369782
- MUC2 (mucin 2, oligomeric mucus/gel-forming): ExTRI2; PMID 20198339
- TRIB3: ExTRI2; PMID 26190261
- NGF: ExTRI2 (2 up, 0 down); PMID 22387236, 29271539
- RAD51: ExTRI2 (3 up, 0 down); PMID 26212550, 19001445, 19671683
- BIRC3: ExTRI2; PMID 15078890
- HDC (histidine decarboxylase): ExTRI2 (2 up, 0 down); PMID 9341140, 11496823
- GAP43: ExTRI2; PMID 34647615
- PPARG (peroxisome proliferator activated receptor gamma): ExTRI2 (3 up, 2 down); PMID 12504102, 12457461, 20809049, 12270934
- RCAN1: ExTRI2 (2 up, 0 down); PMID 34647615
- UBC: ExTRI2 (3 up, 0 down); PMID 11872750
- OLR1 (oxidized low density lipoprotein receptor 1): ExTRI2; PMID 18282574
- ENO1 (enolase 1): ExTRI2, GOA (3 up, 0 down); PMID 15459207, 10228560
- SMAD1: ExTRI2; PMID 16427075
- DMD: ExTRI2; PMID 30964448
- MAPK8: ExTRI2 (7 up, 4 down); PMID 17962441, 14563673, 11929835, 8631303, 18358237, 9626657, 17643960, 9415703 and 2 more
- SPHK1: ExTRI2 (2 up, 0 down); PMID 22833671, 29427528
- HBEGF: ExTRI2; PMID 12099696
- NPPA (natriuretic peptide A): ExTRI2 (6 up, 1 down); PMID 7499296, 10888249, 24507643, 10727428
- PTGER4: ExTRI2; PMID 18346464
- NOX5: ExTRI2 (2 up, 0 down); PMID 21297032
- CD44: ExTRI2 (2 up, 0 down); PMID 22086849, 37822160
- BCL6B: ExTRI2 (3 up, 0 down); PMID 22491947
- PSMD11: ExTRI2 (3 up, 0 down); PMID 29665121
- NR0B2: ExTRI2; PMID 24819614
- EDNRB: ExTRI2; PMID 12522118
- NR4A1: ExTRI2; PMID 10196203
- KLF5: ExTRI2 (2 up, 0 down); PMID 15098654, 11795310
- CCR5: ExTRI2; PMID 12913253
- SREBF2: ExTRI2; PMID 10627507
- TNFRSF10A: ExTRI2 (6 up, 0 down); PMID 27576686, 22662193
- TGFBR2 (transforming growth factor beta receptor 2): ExTRI2 (2 up, 0 down); PMID 21131601, 11741970
- TLR2: ExTRI2; PMID 21474333
- NFE2L2: ExTRI2 (2 up, 0 down); PMID 36027947, 18845239
- CAST: ExTRI2; PMID 23773963
- BCL2L1: ExTRI2 (2 up, 0 down); PMID 17942397, 11141501, 26981780
- CFLAR: ExTRI2; PMID 23371318
- ZEB1: ExTRI2 (2 up, 1 down); PMID 22479527, 33327491
- ETS1: ExTRI2 (2 up, 0 down); PMID 30485480, 9648911
- JUNB: ExTRI2 (3 up, 0 down); PMID 9467952, 18653705, 9858557
- SMAD3: ExTRI2 (3 up, 0 down); PMID 17197157
- INSR: ExTRI2; PMID 12554784
- BRCA2: ExTRI2; PMID 17143532
- HIF1A (hypoxia inducible factor 1 subunit alpha): ExTRI2 (10 up, 0 down); PMID 12243358, 30710049, 19502554, 12588875, 15631803, 15714461, 11886167, 11306706 and 1 more
- CSF3 (colony stimulating factor 3): ExTRI2; PMID 18555587
- PDGFRA (platelet derived growth factor receptor alpha): ExTRI2; PMID 9759865
- RAC1: ExTRI2 (2 up, 0 down); PMID 17183546
- CXCL3: ExTRI2 (3 up, 0 down); PMID 22379036, 10354507, 14624457
- ICAM1: ExTRI2 (2 up, 0 down); PMID 25116125, 17241169
- TEC (tec protein tyrosine kinase): ExTRI2; PMID 21094130
- BTRC: ExTRI2 (2 up, 0 down); PMID 24211253, 17873516
- TIMP2: ExTRI2; PMID 16904070
- SNCA: ExTRI2; PMID 20735995
- CCN2: ExTRI2 (12 up, 0 down); PMID 27486656, 29287092, 29161312, 18481199, 15955090, 19307750, 15066218, 30384360
- TH: ExTRI2 (6 up, 0 down); PMID 17681692, 31539561, 16002552, 14766220, 11145592, 17620104
- AGTR1 (angiotensin II receptor type 1): ExTRI2; PMID 15571627
- SGK1: ExTRI2; PMID 20884880
- IFNG: ExTRI2 (2 up, 0 down); PMID 17127048, 17804388
- PCNA: ExTRI2 (3 up, 1 down); PMID 26219504, 21073657, 23663343, 11108246
- FADD (Fas associated via death domain): ExTRI2; PMID 9815257
- ETV5: ExTRI2 (3 up, 0 down); PMID 22491947
- MMP3: ExTRI2 (4 up, 0 down); PMID 17196935, 12060661, 17348021, 10601295
- KRT18 (keratin 18): ExTRI2; PMID 11933076
- UCP3: ExTRI2; PMID 14690534
- SCG2: ExTRI2; PMID 17962349
- IL2: ExTRI2 (9 up, 0 down); PMID 8557975, 9484798, 9840924, 21949793
- SYN1: ExTRI2; PMID 34647615
- CHEK1: ExTRI2; PMID 17951252
- CCL5: ExTRI2; PMID 12068083
- CYP1A1: ExTRI2; PMID 15313166
- CDKN2B-AS1: ExTRI2; PMID 32862732
- TNFRSF10B: ExTRI2 (3 up, 0 down); PMID 22662193
- VEGFA: ExTRI2 (18 up, 1 down); PMID 16327989, 10667605, 12509426, 20550744, 11901160, 19026990, 15109307, 19502554 and 6 more
- TCF4: ExTRI2; PMID 25500543
- GAST: ExTRI2 (3 up, 0 down); PMID 29379775, 10751319
- KRT72: ExTRI2; PMID 28501331
- IGF2BP1: ExTRI2; PMID 33747724
- SOCS3 (suppressor of cytokine signaling 3): ExTRI2 (3 up, 0 down); PMID 23237828, 25562430, 22766240
- PSCA: ExTRI2; PMID 16949054
- AKR1B1: ExTRI2 (2 up, 0 down); PMID 11440832, 10400634
- DNMT1: ExTRI2; PMID 30696879
- MUC4: ExTRI2; PMID 10980611
- CDKN1A: ExTRI2 (10 up, 4 down); PMID 9771908, 17321721, 21586513, 10511312, 15284233, 18272192, 16376453, 15805288 and 5 more
- FABP4: ExTRI2; PMID 12270934
- PRKCA: ExTRI2 (2 up, 0 down); PMID 9645686
- MICA: ExTRI2; PMID 12773514
- MMP1: ExTRI2 (6 up, 0 down); PMID 9478967, 15930517, 12060661, 16413539, 10601295, 10912795
- MCM2: ExTRI2; PMID 34437731
- SLC9A1: ExTRI2 (2 up, 0 down); PMID 8995258
- RPS6KA5: ExTRI2; PMID 12414794
- GADD45A: ExTRI2; PMID 11525640
- RXRA: ExTRI2; PMID 17223797
- PML: ExTRI2; PMID 22359342
- HMOX1: ExTRI2 (4 up, 0 down); PMID 36027947, 12230870
- NOS3: ExTRI2 (6 up, 1 down); PMID 11042169, 23747947, 17167542, 12895435, 15728793
- DAB2: ExTRI2 (2 up, 0 down); PMID 11437382
- MAP1LC3A: ExTRI2; PMID 27191263
- CDX1: ExTRI2; PMID 9926923
- FOXO1: ExTRI2; PMID 28225038
- GPHA2: ExTRI2; PMID 16150734
- S100A2 (S100 calcium binding protein A2): ExTRI2; PMID 22747445
- CDK20: ExTRI2; PMID 8662985
- ELK1 (ETS transcription factor ELK1): ExTRI2 (6 up, 0 down); PMID 10614633, 18070591, 8670897, 16235565, 10391949, 18019427, 21677150
- SNAI1 (snail family transcriptional repressor 1): ExTRI2 (2 up, 0 down); PMID 22479527, 19462441
- GCK: ExTRI2; PMID 17264162
- SERPINE2 (serpin family E member 2): ExTRI2; PMID 20942929
- MAP3K1: ExTRI2; PMID 9733728
- FURIN: ExTRI2; PMID 18323532
- SIRT1: ExTRI2 (2 up, 0 down); PMID 26967560
- NQO1: ExTRI2; PMID 27511913
- SERPINE1: ExTRI2 (4 up, 0 down); PMID 33336157, 10764687, 18367541
- RAF1: ExTRI2 (6 up, 1 down); PMID 23360980, 9380402, 8940180
- TYMP: ExTRI2; PMID 23362830
- CCL20: ExTRI2 (3 up, 0 down); PMID 15069060
- PRNP: ExTRI2; PMID 16520000
- CAV1: ExTRI2 (2 up, 0 down); PMID 18507034
- URGCP: ExTRI2; PMID 26657209
- ACHE: ExTRI2; PMID 15802829
- AQP4: ExTRI2; PMID 32182968
- ERBB2: ExTRI2 (2 up, 0 down); PMID 20179161
- DUSP1: ExTRI2 (5 up, 1 down); PMID 19411256, 24253595, 23707387, 17054908, 24126911, 9430728
- MACC1 (MET transcriptional regulator MACC1): ExTRI2; PMID 34247190
- EDN1: ExTRI2 (3 up, 0 down); PMID 12695528, 14732213, 14730203
- IL4: ExTRI2; PMID 31076725
- MTOR: ExTRI2; PMID 21310925
- VCAM1: ExTRI2; PMID 32923607
- CSF2: ExTRI2 (6 up, 0 down); PMID 23615263, 11082122, 12871851, 10698522, 11368441, 14597601, 10865974
- PTHLH (parathyroid hormone like hormone): ExTRI2 (2 up, 0 down); PMID 15109307
- IL1B: ExTRI2 (2 up, 1 down); PMID 11527379, 37833877, 25080058, 20837746
- CEBPA: ExTRI2, SIGNOR (4 up, 0 down); PMID 12270934
- EGR2: ExTRI2 (3 up, 0 down); PMID 31076725, 12970165, 25401279
- HSPB1: ExTRI2; PMID 14630641
- PLAUR: ExTRI2 (11 up, 0 down); PMID 19782465, 9191056, 25069788, 22261521, 15870884, 19020743, 15963460
- MMP9: ExTRI2 (28 up, 1 down); PMID 17072348, 16926552, 16303771, 26897284, 27087131, 9933637, 20432471, 22683868 and 18 more
- HSPG2: ExTRI2; PMID 11743656
- MMP2: ExTRI2 (13 up, 2 down); PMID 20353950, 12087091, 10623478, 20432471, 22964005, 28844713, 15147870, 10811109 and 4 more
- FASLG: ExTRI2 (3 up, 0 down); PMID 19720122, 20580678, 10196203
- SREBF1: ExTRI2; PMID 10627507
- NFAT5: ExTRI2; PMID 17371162
- ATF2: ExTRI2; PMID 18849464
- PTGS2: ExTRI2 (18 up, 0 down); PMID 22288910, 20096264, 10816563, 14581482, 15304095, 11085935, 16083714, 18282182 and 9 more
- ITGA2B (integrin subunit alpha 2b): ExTRI2; PMID 15949293
- ACE2: ExTRI2; PMID 18849338
- TNFRSF11B: ExTRI2 (2 up, 0 down); PMID 22081405, 34428430
- CCL2: ExTRI2 (3 up, 0 down); PMID 22082983, 20526368, 20829510
- XIAP: ExTRI2; PMID 12815279, 17385215
- KCNN4 (potassium calcium-activated channel subfamily N member 4): ExTRI2 (2 up, 0 down); PMID 37371121
- ANXA5: ExTRI2; PMID 10982776
- PER1: ExTRI2; PMID 11959112
- PRL: ExTRI2; PMID 12121979
- CREB1: ExTRI2 (2 up, 0 down); PMID 18019427, 15608143
- CASP10: ExTRI2; PMID 15069074
- DNM1L: ExTRI2; PMID 34965411
- TYMS: ExTRI2; PMID 27693704
- CHGA: ExTRI2 (3 up, 1 down); PMID 17889508, 15657590, 32330731, 12456801
- ITGB1: ExTRI2; PMID 25843685
- JUN: ExTRI2 (8 up, 0 down); PMID 21508335, 20353950, 22606284, 8570188, 9113418, 12414794, 14737115, 9467952
- ERCC1: ExTRI2; PMID 23362830
- CDH5: ExTRI2 (2 up, 0 down); PMID 32028818
- CXCL8: ExTRI2 (20 up, 1 down); PMID 18824136, 15047180, 17704189, 15069060, 15208668, 16192891, 10553083, 15615716 and 11 more
- CD9: ExTRI2; PMID 37822160
- PLA2G4A: ExTRI2; PMID 15907798
- SFTPA1: ExTRI2 (3 up, 0 down); PMID 23031213, 28485325, 21474333
- GJA1: ExTRI2 (2 up, 0 down); PMID 12644583, 21575204, 14970263, 12637502
- CALCA: ExTRI2 (2 up, 0 down); PMID 9658404, 11683901
- TGFB1: ExTRI2 (7 up, 0 down); PMID 15653932, 10708950, 22285838, 10843986, 17335076, 16371439
- TNC: ExTRI2; PMID 24063281
- TYR (tyrosinase): ExTRI2; PMID 31057097
- PLAU: ExTRI2 (9 up, 0 down); PMID 11050091, 12493778, 14598883, 11820789, 15653692, 16520550, 10919709, 14699120 and 1 more
- IL10: ExTRI2 (2 up, 0 down); PMID 33228381, 26208884, 22393041, 12847238
- MAPK1: ExTRI2 (61 up, 0 down); PMID 15231676, 11252631, 10228164, 18533112, 9180263, 17108079, 35021072, 15896720 and 57 more
- ASIC3: ExTRI2; PMID 17696763
- CASR: ExTRI2; PMID 21073657
- MCL1: ExTRI2; PMID 26981780
- PER2: ExTRI2; PMID 11959112
- PLA2G2A: ExTRI2; PMID 19115385
- PARP1 (poly(ADP-ribose) polymerase 1): ExTRI2 (3 up, 0 down); PMID 26637332, 24778456
- SPP1: ExTRI2 (5 up, 0 down); PMID 18712054, 14670931, 25401279, 19903460
- AP2B1: ExTRI2; PMID 12433834
- PLIN1: ExTRI2; PMID 12270934
- MSR1: ExTRI2; PMID 10969071
- BACE1: ExTRI2; PMID 34647720
- EPHB1: ExTRI2 (10 up, 0 down); PMID 12865141, 21998323, 16129692, 10801894, 11401854, 15685932, 19135136, 14985098 and 3 more
- GGT1: ExTRI2; PMID 18075840
- IRS1: ExTRI2; PMID 12554784
- NFATC4: ExTRI2; PMID 11044444
- GSTM1: ExTRI2 (6 up, 0 down); PMID 16183389
- IRS2: ExTRI2; PMID 12554784
- HGF: ExTRI2; PMID 29558956
- IL6: ExTRI2 (10 up, 1 down); PMID 12853969, 20829510, 20526368, 23092882, 15199053, 12915102, 20650996, 15802625 and 4 more
- EP300: ExTRI2; PMID 12588875
- SOX2: ExTRI2; PMID 33747724
- CCND1: ExTRI2 (21 up, 2 down); PMID 12085346, 8917510, 29565480, 20724593, 15547725, 27693558, 10454547, 9774675 and 11 more
- CDK1: ExTRI2; PMID 34437731
- DUSP6: ExTRI2; PMID 11104676

Repressed targets (99):
- ACTA1 (actin alpha 1, skeletal muscle): ExTRI2 (1 up, 2 down); PMID 16332928, 15469966
- ADAM10 (ADAM metallopeptidase domain 10): ExTRI2; PMID 34647720
- ADAM17 (ADAM metallopeptidase domain 17): ExTRI2 (0 up, 3 down); PMID 21809341, 20506406
- ADIPOQ (adiponectin, C1Q and collagen domain containing): ExTRI2; PMID 20809049
- AHR (aryl hydrocarbon receptor): ExTRI2; PMID 15572374
- AKR1B10 (aldo-keto reductase family 1 member B10): ExTRI2; PMID 25463304
- AKT1 (AKT serine/threonine kinase 1): ExTRI2 (1 up, 2 down); PMID 23453810, 32051743, 29043551
- ALOX5 (arachidonate 5-lipoxygenase): ExTRI2; PMID 36849252
- APOA1 (apolipoprotein A1): ExTRI2; PMID 16475830
- APOB (apolipoprotein B): ExTRI2 (0 up, 2 down); PMID 17038630
- AXL (AXL receptor tyrosine kinase): ExTRI2; PMID 12138087
- BAK1 (BCL2 antagonist/killer 1): ExTRI2; PMID 18347148
- BAX (BCL2 associated X, apoptosis regulator): ExTRI2 (0 up, 2 down); PMID 18347148, 26034353
- BBC3 (BCL2 binding component 3): ExTRI2; PMID 16595125
- BCL2L11 (BCL2 like 11): ExTRI2 (1 up, 4 down); PMID 29405820, 22429491, 26981780, 18347148, 23674352
- BDNF (brain derived neurotrophic factor): ExTRI2; PMID 21647938
- BID (BH3 interacting domain death agonist): ExTRI2 (1 up, 1 down); PMID 26190261, 18347148
- BRCA1 (BRCA1 DNA repair associated): ExTRI2; PMID 22915752
- CASP3 (caspase 3): ExTRI2 (1 up, 1 down); PMID 23189948
- CBL (Cbl proto-oncogene): ExTRI2; PMID 16636681
- CBS (cystathionine beta-synthase): ExTRI2; PMID 36371703
- CDC25B (cell division cycle 25B): ExTRI2; PMID 19801682
- CDH1 (cadherin 1): ExTRI2; PMID 24619413
- CDK5 (cyclin dependent kinase 5): ExTRI2; PMID 15485494
- CDK5R1 (cyclin dependent kinase 5 regulatory subunit 1): ExTRI2; PMID 15485494
- CDKN1B (cyclin dependent kinase inhibitor 1B): ExTRI2 (0 up, 2 down); PMID 14654778, 11031257, 9448290
- CEMIP (cell migration inducing hyaluronidase 1): ExTRI2; PMID 29915160
- CHAT (choline O-acetyltransferase): ExTRI2; PMID 11846786, 9602089
- CNTF (ciliary neurotrophic factor): ExTRI2; PMID 11299332
- CSTA (cystatin A): ExTRI2 (1 up, 6 down); PMID 12682854, 11451947
- CXCL10 (C-X-C motif chemokine ligand 10): ExTRI2 (0 up, 5 down); PMID 19342664, 19880820
- CXCR6 (C-X-C motif chemokine receptor 6): ExTRI2; PMID 12914753
- CYP11B1 (cytochrome P450 family 11 subfamily B member 1): ExTRI2; PMID 22172629
- CYP11B2 (cytochrome P450 family 11 subfamily B member 2): ExTRI2 (1 up, 1 down); PMID 15666830, 16461926
- CYP17A1 (cytochrome P450 family 17 subfamily A member 1): ExTRI2 (0 up, 2 down); PMID 15514033, 23480967, 26526982
- CYP3A4 (cytochrome P450 family 3 subfamily A member 4): ExTRI2 (0 up, 2 down); PMID 27482056, 24819614
- CYP46A1 (cytochrome P450 family 46 subfamily A member 1): ExTRI2; PMID 22693257
- DBH (dopamine beta-hydroxylase): ExTRI2; PMID 16156742
- DCN (decorin): ExTRI2 (0 up, 3 down); PMID 10861206
- DCTN6 (dynactin subunit 6): ExTRI2; PMID 11031257
- DDIT3 (DNA damage inducible transcript 3): ExTRI2; PMID 16375864
- DPP4 (dipeptidyl peptidase 4): ExTRI2; PMID 21765471
- DYRK1B (dual specificity tyrosine phosphorylation regulated kinase 1B): ExTRI2; PMID 12902328
- EGFR (epidermal growth factor receptor): ExTRI2 (1 up, 3 down); PMID 18762250, 25355554, 12642595
- EIF2AK3 (eukaryotic translation initiation factor 2 alpha kinase 3): ExTRI2 (0 up, 2 down); PMID 33684943, 31949931
- FABP7 (fatty acid binding protein 7): ExTRI2; PMID 18826602
- FASN (fatty acid synthase): ExTRI2; PMID 9626658
- FOSB (FosB proto-oncogene, AP-1 transcription factor subunit): ExTRI2 (0 up, 2 down); PMID 32923607
- GORASP2 (golgi reassembly stacking protein 2): ExTRI2; PMID 17182854
- GPLD1 (glycosylphosphatidylinositol specific phospholipase D1): ExTRI2; PMID 16253958
- GUCY1A1 (guanylate cyclase 1 soluble subunit alpha 1): ExTRI2; PMID 30260287
- GYPA (glycophorin A (MNS blood group)): ExTRI2; PMID 15030167
- HDAC6 (histone deacetylase 6): ExTRI2; PMID 27534532
- HES1 (hes family bHLH transcription factor 1): ExTRI2; PMID 36198031
- HSD11B2 (hydroxysteroid 11-beta dehydrogenase 2): ExTRI2; PMID 11696370
- HSD17B3 (hydroxysteroid 17-beta dehydrogenase 3): ExTRI2; PMID 23480967
- HSD3B1 (hydroxy-delta-5-steroid dehydrogenase, 3 beta- and steroid delta-isomerase 1): ExTRI2; PMID 23480967
- HSF4 (heat shock transcription factor 4): ExTRI2; PMID 30316871
- IFIT2 (interferon induced protein with tetratricopeptide repeats 2): ExTRI2; PMID 9415703
- IFNAR1 (interferon alpha and beta receptor subunit 1): ExTRI2; PMID 17873516
- IGF1 (insulin like growth factor 1): ExTRI2; PMID 15585589
- IHH (Indian hedgehog signaling molecule): ExTRI2 (1 up, 1 down); PMID 15389630
- IL13RA2 (interleukin 13 receptor subunit alpha 2): ExTRI2; PMID 11709700
- IL6ST (interleukin 6 cytokine family signal transducer): ExTRI2; PMID 10080949
- IRF1 (interferon regulatory factor 1): ExTRI2; PMID 19880820
- ITGA5 (integrin subunit alpha 5): ExTRI2; PMID 15825163
- KCNIP2 (potassium voltage-gated channel interacting protein 2): ExTRI2 (0 up, 2 down); PMID 16385079
- KLF11 (KLF transcription factor 11): ExTRI2; PMID 12006497
- LGALS1 (galectin 1): ExTRI2; PMID 15663199, 38192129
- LPA (lipoprotein(a)): ExTRI2; PMID 29178936
- LRP2 (LDL receptor related protein 2): ExTRI2; PMID 21371423
- MAP2K2 (mitogen-activated protein kinase kinase 2): ExTRI2 (0 up, 2 down); PMID 19219045, 14670079, 35157553, 31801908, 26814233
- MAPK9 (mitogen-activated protein kinase 9): ExTRI2; PMID 9415703
- MYT1 (myelin transcription factor 1): ExTRI2; PMID 23241949
- NCOR2 (nuclear receptor corepressor 2): ExTRI2; PMID 10938135, 23225884
- NOTCH3 (notch receptor 3): ExTRI2 (1 up, 1 down); PMID 30081092
- NPM1 (nucleophosmin 1): ExTRI2; PMID 17448503
- PCSK9 (proprotein convertase subtilisin/kexin type 9): ExTRI2; PMID 21196532
- POU4F1 (POU class 4 homeobox 1): ExTRI2; PMID 19135033
- PPARA (peroxisome proliferator activated receptor alpha): ExTRI2 (1 up, 2 down); PMID 17223797, 22723831
- PTPN6 (protein tyrosine phosphatase non-receptor type 6): ExTRI2; PMID 27933336
- PVALB (parvalbumin): ExTRI2; PMID 33570093
- RETN (resistin): ExTRI2 (0 up, 2 down); PMID 16159906, 12437985, 15585589
- RPS6KB1 (ribosomal protein S6 kinase B1): ExTRI2 (1 up, 1 down); PMID 24501087, 12411397
- RUNX2 (RUNX family transcription factor 2): ExTRI2 (2 up, 2 down); PMID 34198832, 24743742, 20851880
- SERPINA1 (serpin family A member 1): ExTRI2; PMID 19815548
- SIK2 (salt inducible kinase 2): ExTRI2; PMID 37386070
- SLC6A2 (solute carrier family 6 member 2): ExTRI2; PMID 16156742
- SLC8A1 (solute carrier family 8 member A1): ExTRI2; PMID 22708976
- SLC8A3 (solute carrier family 8 member A3): ExTRI2 (1 up, 1 down); PMID 22708976
- SP7 (Sp7 transcription factor): ExTRI2; PMID 16410254
- STAR (steroidogenic acute regulatory protein): ExTRI2; PMID 23480967
- STAT3 (signal transducer and activator of transcription 3): ExTRI2 (1 up, 2 down); PMID 9872331, 11442760, 9736697
- TCF3 (transcription factor 3): ExTRI2; PMID 17339447
- TOP2A (DNA topoisomerase II alpha): ExTRI2; PMID 10207078
- TPM2 (tropomyosin 2): ExTRI2; PMID 9690624
- TSC22D3 (TSC22 domain family member 3): ExTRI2; PMID 17054908
- TXNIP (thioredoxin interacting protein): ExTRI2; PMID 36398713
- UCP1 (uncoupling protein 1): ExTRI2 (1 up, 2 down); PMID 9626658, 12044870, 9618150

Targets with no sign in the literature, given a positive sign by the database's default rules (27):
- CYP19A1 (cytochrome P450 family 19 subfamily A member 1): ExTRI2; PMID 11850208, 26526982
- PDXK (pyridoxal kinase): ExTRI2; PMID 35050500
- PLK3 (polo like kinase 3): ExTRI2; PMID 19103756
- PTEN (phosphatase and tensin homolog): ExTRI2; PMID 23453810
- NR3C1 (nuclear receptor subfamily 3 group C member 1): ExTRI2; PMID 10860997
- ITGB3 (integrin subunit beta 3): ExTRI2; PMID 37422456
- GLI2 (GLI family zinc finger 2): ExTRI2; PMID 23208494
- MAPK7 (mitogen-activated protein kinase 7): ExTRI2; PMID 16507987
- MIR34A (microRNA 34a): ExTRI2; PMID 33344699
- CEBPB (CCAAT enhancer binding protein beta): ExTRI2; PMID 15367685
- TP53AIP1 (tumor protein p53 regulated apoptosis inducing protein 1): ExTRI2; PMID 15031205
- XAF1 (XIAP associated factor 1): ExTRI2; PMID 17385215
- S100B (S100 calcium binding protein B): ExTRI2; PMID 25682687
- IL12B (interleukin 12B): ExTRI2; PMID 12847238
- MLXIP (MLX interacting protein): ExTRI2; PMID 36398713
- BCAR1 (BCAR1 scaffold protein, Cas family member): ExTRI2; PMID 9784396
- CSF2RB (colony stimulating factor 2 receptor subunit beta): ExTRI2; PMID 11368441
- JAK1 (Janus kinase 1): ExTRI2; PMID 12487370
- RASSF1 (Ras association domain family member 1): ExTRI2; PMID 19450668
- ZFR (zinc finger RNA binding protein): ExTRI2; PMID 33090396
- FOXP3 (forkhead box P3): ExTRI2; PMID 25361764
- IL1A (interleukin 1 alpha): ExTRI2; PMID 15528333
- GDF15 (growth differentiation factor 15): ExTRI2; PMID 31612114
- NRIP1 (nuclear receptor interacting protein 1): ExTRI2; PMID 21236341
- GIT1 (GIT ArfGAP 1): ExTRI2; PMID 14701758, 15923189
- IL33 (interleukin 33): ExTRI2; PMID 26793709
- GATA4 (GATA binding protein 4): ExTRI2; PMID 11585926
